The canonical JAK–STAT pathway in Drosophila
Local signaling within stem cell niches: insights from Drosophila. Luís Pedro F Resende, et al. Curr Opin Cell Biol. ;24(2):225-231. PMC4821423, F1

The canonical JAK–STAT pathway in Drosophila. Binding of the ligand Upd to the transmembrane receptor Dome leads to cross phosphorylation and activation of the receptor-associated Hop kinase. Activation of Hop leads to phosphorylation of the receptor, providing a docking site for cytoplasmatic STAT. Once bound to the Dome/Hop complex, STAT also becomes phosporylated, resulting in the formation of stable dimers that translocate to the nucleus to activate gene expression.
